# beta-1,3-N-acetylglucosaminyltransferase 7
KEGG ortholog K09664
Symbol: B3GNT7
EC: 2.4.1.-

Reactions catalysed
  UDP-N-acetyl-D-galactosamine + G01977 <=> UDP + G13024 (R07615)
  UDP-N-acetyl-D-galactosamine + G01941 <=> UDP + G13025 (R07616)

Pathways
  Glycosaminoglycan biosynthesis - keratan sulfate (map00533)

Functional classification
  KEGG Orthology (KO) > Brite Hierarchies > Protein families: metabolism > Glycosyltransferases
  Glycosyltransferases > Glycan extension > Type 2 chain/Poly-N-acetyllactosamine
  Glycosyltransferase reactions [br08203.html] > N-Acetylglucosaminyltransferase reactions

Genes in model organisms
  Homo sapiens (human): B3GNT7
  Mus musculus (house mouse): B3gnt7
  Rattus norvegicus (rat): B3gnt7
  Danio rerio (zebrafish): b3gnt7, b3gnt7l

Cross-references
  CAZy: GT31

References
  Kataoka K and Huh NH. A novel beta1,3-N-acetylglucosaminyltransferase involved in invasion of cancer cells as assayed in vitro. Biochem Biophys Res Commun 294:843-8 (2002) doi:10.1016/S0006-291X(02)00553-3
